MNXR109891: desacetoxyvindoline,2-oxoglutarate:oxygen oxidoreductase (4b-hydroxylating)

Reaction: 2-oxoglutarate (MNXM1368744) + deacetoxyvindoline (MNXM1920) + O2 (MNXM735438) = CO2 (MNXM13) + succinate (MNXM25) + 4-O-deacetylvindoline (MNXM729452)
Mass and charge balanced.
Compounds:
- 2-oxoglutarate (MNXM1368744; chebi:16810), C5H4O5, charge -2, SMILES O=C([O-])CCC(=O)C(=O)[O-]
- deacetoxyvindoline (MNXM1920; chebi:57965), C23H31N2O4, charge 1, SMILES CC[C@]12C=CC[NH+]3CC[C@@]4(C5=C(C=C(OC)C=C5)N(C)[C@H]4[C@@](O)(C(=O)OC)C1)[C@@H]32
- O2 (MNXM735438; chebi:15379), O2, charge 0, SMILES O=O
- CO2 (MNXM13; chebi:16526), CO2, charge 0, SMILES O=C=O
- succinate (MNXM25; chebi:30031), C4H4O4, charge -2, SMILES O=C([O-])CCC(=O)[O-]
- 4-O-deacetylvindoline (MNXM729452; chebi:58461), C23H31N2O5, charge 1, SMILES CC[C@]12C=CC[NH+]3CC[C@@]4(C5=C(C=C(OC)C=C5)N(C)[C@H]4[C@@](O)(C(=O)OC)[C@@H]1O)[C@@H]32
EC numbers: 1.14.11.20 (deacetoxyvindoline 4-hydroxylase)

The same reaction in each source database:
- KEGG R05857 (desacetoxyvindoline,2-oxoglutarate:oxygen oxidoreductase (4b-hydroxylating)): Desacetoxyvindoline + 2-Oxoglutarate + Oxygen <=> Deacetylvindoline + Succinate + CO2
- MetaCyc 1.14.11.20-RXN: deacetoxyvindoline + 2-oxoglutarate + dioxygen => 17-O-deacetylvindoline + succinate + CO2
- Rhea 18973: deacetoxyvindoline + 2-oxoglutarate + O2 = 4-O-deacetylvindoline + succinate + CO2
- ModelSEED rxn04088 (desacetoxyvindoline,2-oxoglutarate:oxygen oxidoreductase (4b-hydroxylating); (4b-hydroxylating); D17H; R05857; deacetoxyvindoline 4-hydroxylase; deacetoxyvindoline,2-oxoglutarate:oxygen oxidoreductase (4beta-hydroxylating); desacetoxyvindoline 4-hydroxylase; desacetoxyvindoline,2-oxoglutarate:oxygen oxidoreductase; desacetoxyvindoline,2-oxoglutarate:oxygen oxidoreductase (4beta-hydroxylating); desacetyoxyvindoline-17-hydroxylase): O2 + 2-Oxoglutarate + Deacetoxyvindoline = CO2 + Succinate + Deacetylvindoline
